ILVBL protein (gene ILVBL, UniProt B0JYQ9, BMDBP02544)

Organism: Bos taurus
Type: enzyme
General function: Amino acid transport and metabolism

Associated metabolites:
Thiamine pyrophosphate